Curated chemical-gene interactions, Comparative Toxicogenomics Database
Organism: Fundulus heteroclitus

Effects on cell and tissue processes:
- 2-(4-morpholinyl)-8-phenyl-4H-1-benzopyran-4-one inhibits the reaction [[sodium arsenite results in increased excretion] which results in increased transport of the compound], in Kidney Tubules, Proximal (PMID 36201872)
- 2-cyclopentyl-4-(5-phenyl-1H-pyrrolo(2,3-b)pyridin-3-yl)-benzoic acid inhibits the reaction [[Aldosterone results in increased excretion] which results in increased transport of the compound], in Kidney Tubules, Proximal (PMID 36201872)
- 2-cyclopentyl-4-(5-phenyl-1H-pyrrolo(2,3-b)pyridin-3-yl)-benzoic acid inhibits the reaction [[sodium arsenite results in increased excretion] which results in increased transport of the compound], in Kidney Tubules, Proximal (PMID 36201872)
- [Aldosterone results in increased excretion] which results in increased transport of the compound, in Kidney Tubules, Proximal (PMID 36201872)
- bisindolylmaleimide I inhibits the reaction [[sodium arsenite results in increased excretion] which results in increased transport of the compound], in Kidney Tubules, Proximal (PMID 36201872)
- [Cadmium Chloride results in decreased excretion] which results in decreased export of the compound, in Kidney Tubules (PMID 36201872)
- Go 6976 inhibits the reaction [[sodium arsenite results in increased excretion] which results in increased transport of the compound], in Kidney Tubules, Proximal (PMID 36201872)
- Nifedipine inhibits the reaction [[sodium arsenite results in increased excretion] which results in increased transport of the compound], in Kidney Tubules, Proximal (PMID 36201872)
- Okadaic Acid inhibits the reaction [[sodium arsenite results in increased excretion] which results in increased transport of the compound], in Kidney Tubules, Proximal (PMID 36201872)
- omega-N-Methylarginine inhibits the reaction [[sodium arsenite results in increased excretion] which results in increased transport of the compound], in Kidney Tubules, Proximal (PMID 36201872)
- phosphoramidon inhibits the reaction [[sodium arsenite results in increased excretion] which results in increased transport of the compound], in Kidney Tubules, Proximal (PMID 36201872)
- RES 701-1 inhibits the reaction [[sodium arsenite results in increased excretion] which results in increased transport of the compound], in Kidney Tubules, Proximal (PMID 36201872)
- Sirolimus inhibits the reaction [[sodium arsenite results in increased excretion] which results in increased transport of the compound], in Kidney Tubules, Proximal (PMID 36201872)
- [sodium arsenite results in increased excretion] which results in increased transport of the compound, in Kidney Tubules, Proximal (PMID 36201872)
- [verlukast results in decreased excretion] which results in decreased export of the compound, in Kidney Tubules (PMID 36201872)

Compound: Texas red (MeSH C034657)
